MNXR153555: ferric-dicitrate transport via ABC system (periplasm)

Reaction: iron(III) hydroxamate (MNXM1104625) [side 1] + H(+) (MNXM1) [side 1] + ADP (MNXM40333) [side 1] + phosphate (MNXM9) [side 1] = iron(III) hydroxamate (MNXM1104625) [side 2] + ATP (MNXM3) [side 1] + H2O (WATER) [side 1]
Mass and charge balanced. Transport between compartments.
Compounds:
- iron(III) hydroxamate (MNXM1104625; chebi:28163), C3H3FeN3O6*3, charge 0, SMILES [*]C1NO[Fe]23(ONC([*])=O->2)(ONC([*])=O->3)<-O=1
- H(+) (MNXM1; mnx:PROTON), H, charge 1, SMILES [H+]
- ADP (MNXM40333; chebi:456216), C10H12N5O10P2, charge -3, SMILES NC1=NC=NC2=C1N=CN2[C@@H]1O[C@H](COP(=O)([O-])OP(=O)([O-])[O-])[C@@H](O)[C@H]1O
- phosphate (MNXM9; chebi:43474), HO4P, charge -2, SMILES [H]OP(=O)([O-])[O-]
- ATP (MNXM3; chebi:30616), C10H12N5O13P3, charge -4, SMILES NC1=NC=NC2=C1N=CN2[C@@H]1O[C@H](COP(=O)([O-])OP(=O)([O-])OP(=O)([O-])[O-])[C@@H](O)[C@H]1O
- H2O (WATER; mnx:WATER), H2O, charge 0, SMILES [H]O[H]

The same reaction in each source database:
- ModelSEED rxn08483 (ferric-dicitrate transport via ABC system (periplasm); FE3HOXabcpp; ferric-dicitrate transport via ABC system): H2O [inside] + ATP [inside] + Fe(III)hydroxamate [outside] = ADP [inside] + Phosphate [inside] + H+ [inside] + Fe(III)hydroxamate [inside]
